D-alanine biosynthesis in Streptococcus pneumoniae serotype 19F (strain G54)

Class: Amino-acid biosynthesis

Sub-pathway: D-alanine from L-alanine
Step 1 of 1: Alanine racemase, gene alr (SPG_1604), UniProt B5E745, EC 5.1.1.1
  L-alanine = D-alanine [RHEA:20249]
  Cofactors: pyridoxal 5'-phosphate
  Function: Catalyzes the interconversion of L-alanine and D-alanine. May also act on other amino acids.
  Evidence for the pathway: by sequence model
